MNXR106433: pyruvate:oxygen 2-oxidoreductase (CoA-acetylating)

Reaction: acetyl-CoA + CO2 + H2O2 = H(+) + pyruvate + CoA + O2
Mass and charge balanced.
Compounds:
- acetyl-CoA (MNXM1104266; chebi:57288), C23H34N7O17P3S, charge -4, SMILES CC(=O)SCCNC(=O)CCNC(=O)[C@H](O)C(C)(C)COP(=O)([O-])OP(=O)([O-])OC[C@H]1O[C@@H](N2C=NC3=C2N=CN=C3N)[C@H](O)[C@@H]1OP(=O)([O-])[O-]
- CO2 (MNXM13; chebi:16526), CO2, charge 0, SMILES O=C=O
- H2O2 (MNXM732620; chebi:16240), H2O2, charge 0, SMILES [H]OO[H]
- H(+) (MNXM1; mnx:PROTON), H, charge 1, SMILES [H+]
- pyruvate (MNXM23; chebi:15361), C3H3O3, charge -1, SMILES CC(=O)C(=O)[O-]
- CoA (MNXM727276; chebi:57287), C21H32N7O16P3S, charge -4, SMILES CC(C)(COP(=O)([O-])OP(=O)([O-])OC[C@H]1O[C@@H](N2C=NC3=C2N=CN=C3N)[C@H](O)[C@@H]1OP(=O)([O-])[O-])[C@@H](O)C(=O)NCCC(=O)NCCS
- O2 (MNXM735438; chebi:15379), O2, charge 0, SMILES O=O
EC numbers: 1.2.3.6 (pyruvate oxidase (CoA-acetylating))

The same reaction in each source database:
- KEGG R00211 (pyruvate:oxygen 2-oxidoreductase (CoA-acetylating)): Pyruvate + CoA + Oxygen <=> Hydrogen peroxide + Acetyl-CoA + CO2
- MetaCyc PYRUVATE-OXIDASE-COA-ACETYLATING-RXN: H+ + dioxygen + coenzyme A + pyruvate => CO2 + hydrogen peroxide + acetyl-CoA
- Rhea 21912: pyruvate + CoA + O2 + H(+) = acetyl-CoA + H2O2 + CO2
- ModelSEED rxn00156 (pyruvate:oxygen 2-oxidoreductase (CoA-acetylating); R00211; pyruvate oxidase (CoA-acetylating)): O2 + CoA + Pyruvate + H+ = CO2 + Acetyl-CoA + H2O2
